# References for The Cadmium Tolerance Efflux Pump (CTEP) Family (TC 9.A.43)

Jahrmann, T., M. Bastida, M. Pineda, E. Gasol, M.D. Ludevid, M. Palacín, and P. Puigdomènech. (2005). Studies on the function of TM20, a transmembrane protein present in cereal embryos. Planta 222: 80-90.
Kim, Y.Y., D.Y. Kim, D. Shim, W.Y. Song, J. Lee, J.I. Schroeder, S. Kim, N. Moran, and Y. Lee. (2008). Expression of the novel wheat gene TM20 confers enhanced cadmium tolerance to bakers' yeast. J. Biol. Chem. 283: 15893-15902.